EC 2.3.1.151: 2,3',4,6-tetrahydroxybenzophenone synthase

Class: Transferases (EC 2.-.-.-) > Acyltransferases (EC 2.3.-.-) > Transferring groups other than amino-acyl groups (EC 2.3.1.-)
Reaction catalysed:
- 3-hydroxybenzoyl-CoA + 3 malonyl-CoA + 2 H(+) = 2,3',4,6-tetrahydroxybenzophenone + 3 CO2 + 4 CoA
Rhea reactions: 3-hydroxybenzoyl-CoA + 3 malonyl-CoA + 2 H(+) = 2,3',4,6-tetrahydroxybenzophenone + 3 CO2 + 4 CoA (RHEA:19305)
Comments:
- Involved in the biosynthesis of plant xanthones.
- Benzoyl-CoA can replace 3-hydroxybenzoyl-CoA (cf. EC 2.3.1.220).

Swiss-Prot proteins (1 in 1 organisms):
- Hypericum androsaemum (Tutsan): BPS (Q8SAS8)
